Microbiology and Biochemistry of Pesticides Biodegradation
Microbiology and Biochemistry of Pesticides Biodegradation. José Roberto Guerrero Ramírez, et al. Int J Mol Sci. 2023 Nov;24(21). PMC10649977, F7

Carbofuran degradation pathway—adapted and re-drawn from [326]
